Type: chemical
Organism: Homo sapiens

Targets:
- [this chemical] increases the expression of hsa-miR-200b-5p (microRNA) by post transcriptional regulation. PMID 23851184
- [this chemical] increases the expression of hsa-miR-22-5p (microRNA) by post transcriptional regulation. PMID 23851184

Regulator: diallyl disulfide
Identifier: CHEBI:4488